L-valine biosynthesis in Bifidobacterium animalis subsp. lactis (strain AD011)

Class: Amino-acid biosynthesis

Sub-pathway: L-valine from pyruvate
Step 2 of 4: Ketol-acid reductoisomerase (NADP(+)), gene ilvC (BLA_0138), UniProt B8DVE0, EC 1.1.1.86
  (2R)-2,3-dihydroxy-3-methylbutanoate + NADP(+) = (2S)-2-acetolactate + NADPH + H(+) [RHEA:22068]
  (2R,3R)-2,3-dihydroxy-3-methylpentanoate + NADP(+) = (S)-2-ethyl-2-hydroxy-3-oxobutanoate + NADPH + H(+) [RHEA:13493]
  Cofactors: Mg(2+)
  Evidence for the pathway: by sequence model
